Reaction: (S)-lactate + EG11962-MONOMER = CPLX0-7689
Not balanced or not checked.

The same reaction in each source database:
- ModelSEED: L-Lactate + EG11962-MONOMER = CPLX0-7689

Names: RXN0-5372.c

Source identifiers: ModelSEED rxn28711
MetaNetX MNXR178453
